3,4,3',4'-tetrachlorobiphenyl
Homo sapiens, Comparative Toxicogenomics Database, MeSH C028451

3,4,3',4'-tetrachlorobiphenyl affects the expression of mRNA:
- AKAP13, AQP3, AQP4, ASNS, BEX2, BNIP3L, C5AR1, CCNB2, CCR1, CD44, COL3A1, CYP1A1, DCDC2, DNAH3, DNAJB9, DNAJC12, HBEGF, FCGBP, GDF15, GLI2, GLRX, GPR65, IFT88, IGFBP3, ITGB8, KLHL24, LIMK1, NDRG1, NQO1, PPP1R12B, RHOB, RHOD, RPL35A, SEC14L4, SLC17A2, SLC7A11, SOS1, SYK, TBCA, TNP1, TP53I11, TWIST2, ZFP36L1 (PMID 20638727)

3,4,3',4'-tetrachlorobiphenyl results in increased expression of mRNA:
- CRP, ESR1, ICAM1, IL1A, IL1B, IL6, KDM4B, RELA, VCAM1 (PMID 26519613)
- CYP11B1, CYP11B2 (PMID 16396990)
- CYP1A1 (PMID 21781905)

3,4,3',4'-tetrachlorobiphenyl results in increased expression of protein:
- BAX, CASP3 (PMID 20638727)
- CYP1A2, H2AX (PMID 31733235)
- CYP1A1 (PMID 16972788)

3,4,3',4'-tetrachlorobiphenyl results in increased activity of protein:
- AHR (PMID 10448124)
- CYP1A1 (PMID 18493746)
- PARP1 (PMID 19433264)

3,4,3',4'-tetrachlorobiphenyl binds to protein:
- AHR (PMID 16705413)
- ESR1 (PMID 16293362)

Interactions in context:
- 3,4,3',4'-tetrachlorobiphenyl binds to and results in increased activity of AHR protein (PMID 16972788)
- 3,4,3',4'-tetrachlorobiphenyl promotes the reaction [[AHR protein binds to ARNT protein] which binds to RAF1 promoter] (PMID 18708364)
- 3,4,3',4'-tetrachlorobiphenyl promotes the reaction [AHR protein binds to CYP1A1 promoter] (PMID 16972788)
- 3,4,3',4'-tetrachlorobiphenyl promotes the reaction [AHR protein results in increased expression of CYP1A1 mRNA] (PMID 21781905)
- 3,4,3',4'-tetrachlorobiphenyl results in increased activity of [AHR protein binds to ARNT protein] (PMID 11294989)
- AHR protein promotes the reaction [3,4,3',4'-tetrachlorobiphenyl inhibits the reaction [INS protein results in decreased abundance of Blood Glucose]] (PMID 25734695)
- Resveratrol inhibits the reaction [3,4,3',4'-tetrachlorobiphenyl promotes the reaction [[AHR protein binds to ARNT protein] which binds to RAF1 promoter]] (PMID 18708364)
- [aroclor 1260 co-treated with Chlorodiphenyl (54% Chlorine) co-treated with 2,4,4'-trichlorobiphenyl co-treated with 2,4,2',4'-tetrachlorobiphenyl co-treated with 3,4,5,3',4'-pentachlorobiphenyl co-treated with 3,4,3',4'-tetrachlorobiphenyl] inhibits the reaction [Dihydrotestosterone results in increased expression of AR mRNA] (PMID 21295777)
- 3,4,3',4'-tetrachlorobiphenyl promotes the reaction [ARNT protein binds to CYP1A1 promoter] (PMID 16972788)
- 3,4,3',4'-tetrachlorobiphenyl promotes the reaction [ESR1 protein binds to CYP1A1 promoter] (PMID 16972788)
- CYP1B1 protein results in increased susceptibility to 3,4,3',4'-tetrachlorobiphenyl (PMID 31733235)
- 3,4,3',4'-tetrachlorobiphenyl binds to and results in increased activity of ESR1 protein (PMID 16972788)
- 3,4,3',4'-tetrachlorobiphenyl promotes the reaction [ESR1 protein binds to KDM4B intron] (PMID 26519613)
- 3,4,3',4'-tetrachlorobiphenyl promotes the reaction [ESR1 protein binds to RELA promoter] (PMID 26519613)
- 3,4,3',4'-tetrachlorobiphenyl promotes the reaction [ESR1 protein binds to TFF1 promoter] (PMID 16972788)
- ESR1 protein promotes the reaction [3,4,3',4'-tetrachlorobiphenyl results in increased expression of KDM4B mRNA] (PMID 26519613)
- 2,4,3',5'-tetramethoxystilbene inhibits the reaction [3,4,3',4'-tetrachlorobiphenyl results in increased expression of H2AX protein] (PMID 31733235)
- KDM4B protein promotes the reaction [3,4,3',4'-tetrachlorobiphenyl results in increased expression of IL6 mRNA] (PMID 26519613)
- 3,4,3',4'-tetrachlorobiphenyl inhibits the reaction [INS protein results in decreased abundance of Blood Glucose] (PMID 25734695)
- 3,4,3',4'-tetrachlorobiphenyl promotes the reaction [KDM4B protein binds to RELA promoter] (PMID 26519613)
- KDM4B protein promotes the reaction [3,4,3',4'-tetrachlorobiphenyl results in increased expression of RELA mRNA] (PMID 26519613)
- [3,4,3',4'-tetrachlorobiphenyl results in increased activity of PARP1 protein] which results in decreased abundance of NAD (PMID 19433264)
- 3,4,3',4'-tetrachlorobiphenyl results in increased expression of and affects the localization of RELA protein (PMID 26519613)

Effects on cell and tissue processes:
- 3,4,3',4'-tetrachlorobiphenyl inhibits the reaction [Estradiol results in increased cell population proliferation], in Mammary Glands, Human, Cell Line, Tumor (PMID 15465647)
- 3,4,3',4'-tetrachlorobiphenyl inhibits the reaction [INS protein results in increased glucose homeostasis], in Blood (PMID 25734695)
- AHR protein promotes the reaction [3,4,3',4'-tetrachlorobiphenyl inhibits the reaction [INS protein results in increased glucose homeostasis]], in Blood (PMID 25734695)
- 3,4,3',4'-tetrachlorobiphenyl results in increased histone H3-K4 trimethylation, in Endothelial Cells, Cell Line (PMID 26519613)
- 3,4,3',4'-tetrachlorobiphenyl results in decreased histone H3-K9 trimethylation, in Endothelial Cells, Cell Line (PMID 26519613)
- KDM4B protein promotes the reaction [3,4,3',4'-tetrachlorobiphenyl results in decreased histone H3-K9 trimethylation], in Endothelial Cells, Cell Line (PMID 26519613)
- 2,4,3',5'-tetramethoxystilbene inhibits the reaction [3,4,3',4'-tetrachlorobiphenyl results in increased micronucleus organization], in Hep G2 Cells (PMID 31733235)
- 3,4,3',4'-tetrachlorobiphenyl results in increased micronucleus organization, in Hep G2 Cells (PMID 31733235)
- [CYP1B1 protein results in increased susceptibility to 3,4,3',4'-tetrachlorobiphenyl] which results in increased micronucleus organization, in Lung, Cell Line, Transformed (PMID 31733235)
- 3,4,3',4'-tetrachlorobiphenyl results in increased positive regulation of NIK/NF-kappaB signaling, in Endothelial Cells, Cell Line (PMID 26519613)
